A KEGG ortholog group

Functional classification
* KEGG Orthology (KO) > Not Included in Pathway or Brite > Unclassified: metabolism > Enzymes with EC numbers
* Enzymes > 1. Oxidoreductases > 1.17  Acting on CH or CH2 groups > 1.17.1  With NAD+ or NADP+ as acceptor > 1.17.1.11  formate dehydrogenase (NAD+, ferredoxin)

This ortholog is formate dehydrogenase (NAD+, ferredoxin) subunit C.
KEGG ortholog K22340
Symbol: hylC
EC: 1.17.1.11

Cross-references
* COG: COG1905

References
* Wang S et al. Clostridium acidurici electron-bifurcating formate dehydrogenase. Appl Environ Microbiol 79:6176-9 (2013) doi:10.1128/AEM.02015-13
